Organism: Homo sapiens

Receptors in cell-cell communication lists:
1. SELP (P-selectin): listed by CellPhoneDB (via LIANA), CellPhoneDB v5, CellTalkDB, Cellinker (via LIANA), ConnectomeDB2025, ICELLNET v2, LIANA consensus, LRdb, NicheNet v1, NicheNet v2, OmniPath ligrecextra, Ramilowski 2015, connectomeDB2020, iTALK; ligand-receptor; Cell adhesion; plasma membrane ligand; literature supported; stimulation; PMID 9129046, 20351695, 9048906
2. SIGLEC10 (Sialic acid-binding Ig-like lectin 10): listed by CellTalkDB, ConnectomeDB2025, ICELLNET (via LIANA), ICELLNET v2, LIANA consensus, OmniPath ligrecextra, iTALK; checkpoint; PMID 31367043, 19264983
3. L1CAM (Neural cell adhesion molecule L1): listed by ConnectomeDB2025, NicheNet v1; inferred from the human pair; predicted; PMID 11283023, 9048906
4. SELE (E-selectin): listed by ConnectomeDB2025; PMID 21207944
5. SIGLEC5 (Sialic acid-binding Ig-like lectin 5): listed by ConnectomeDB2025; PMID 20351695

Ligand: CD24
Protein name: Signal transducer CD24